Regulatory pathways of ABCC5 in cancer
Role of ABCC5 in cancer drug resistance and its potential as a therapeutic target. Yinlong Pan, et al. Front Cell Dev Biol. 2024;12(NA). PMC11573773, F3

Regulatory pathways of ABCC5 in cancer. Mir-128 directly represses Bmi-1 and ABCC5 transcription, and Bmi-1 directly regulates ABCC5 transcription. Mir-21, Mir-210, and Mir-516a-3p directly repress ABCC5 transcription. Mir-361 negatively regulates FOXM1, and FOXM1 positively regulates the transcription of its target gene ABCC5. ABCC5 is a transcriptional target of NRF2. Sorafenib induces ABCC5 expression through activation of the PI3K/AKT/NRF2 signalling pathway. Binding of HER2 and NRF2 activates transcription of ABCC5

Automatic matches of the figure's words to Homo sapiens gene names (unchecked): KEAP1, FOXM1, BMI1, ABCC5
